Reaction: S-palmitoylprotein hydrolase
KEGG reaction R08602

## Equation
S-Palmitoylprotein + H2O <=> Hexadecanoic acid + [Protein]-L-cysteine

## Compounds
- H2O (C00001, H2O)
- Hexadecanoic acid (C00249, C16H32O2)
- [Protein]-L-cysteine (C02743, C4H6N2O2SR2)
- S-Palmitoylprotein (C17202, C20H36N2O3SR2)

## Substrate-product pairs
- [Protein]-L-cysteine / S-Palmitoylprotein (RC00004)
- Hexadecanoic acid / S-Palmitoylprotein (RC00014)

## Enzymes
- palmitoyl[protein] hydrolase (EC 3.1.2.22)
